USP39: pathway-derived functional interactions
Reactome functional interaction network. Organism: Homo sapiens.

- USP39 acts on [catalysis, shared input] ACIN1, BUD13, MFAP1, PNN, PQBP1, PRPF38A, RBMX2, RNPS1, SAP18, SNIP1, UBL5, WBP11, WBP4, ZMAT2.
- USP39 is functionally linked, without direction, to [same complex, shared input] ALYREF, CDC40, CHERP, DDX39B, DDX42, DDX46, DDX5, DHX15, DHX9, FUS, GTF2F1, GTF2F2, HNRNPA1, HNRNPA2B1, HNRNPA3, HNRNPC, HNRNPD, HNRNPF, HNRNPH1, HNRNPH2, HNRNPK, HNRNPL, HNRNPM, HNRNPR, HNRNPU, IK, MTREX, NCBP1, NCBP2, PCBP1, PCBP2, PHF5A, POLR2A, POLR2B, POLR2C, POLR2D, POLR2E, POLR2F, POLR2G, POLR2H, POLR2I, POLR2J, POLR2K, POLR2L, PRP4K, PRPF40A, PTBP1, PUF60, RBM10, RBM17, RBM25, RBM39, RBM5, RBMX, SF3A1, SF3A2, SF3A3, SF3B1, SF3B2, SF3B3, SF3B4, SF3B5, SF3B6, SMNDC1, SMU1, SNRNP70, SNRPA, SNRPA1, SNRPB, SNRPB2, SNRPC, SNRPD1, SNRPD2, SNRPD3, SNRPE, SNRPF, SNRPG, SNRPN, SRRM1, SRRM2, SRRT, SRSF1, SRSF10, SRSF11, SRSF12, SRSF2, SRSF3, SRSF4, SRSF5, SRSF6, SRSF7, SRSF8, SRSF9, TCERG1, TRA2B, U2AF1, U2AF1L4, U2AF2, U2SURP, YBX1.
- USP39 is functionally linked, without direction, to [same complex] DDX23, EFTUD2, LSM2, LSM3, LSM4, LSM5, LSM6, LSM7, LSM8, PPIH, PRPF3, PRPF31, PRPF4, PRPF6, PRPF8, RBM42, SART1, SNRNP200, SNRNP27, SNRNP40, SNU13, TXNL4A.
- USP39 is functionally linked, without direction, to [shared input] CCAR1, DNAJC8, HTATSF1, PPP1R8, SUGP1.